Relations of Homo sapiens KRTAP10-3 in Comparative Toxicogenomics Database, through Pathway Commons
Gene-to-gene relations here were derived automatically, often by joining two papers through a shared chemical. They need not mean that one gene acts on the other.

KRTAP10-3 is affected by (R)-pantothenic acid [PMID 19397697]; CGP 52608 [PMID 28238834]; benzo[a]pyrene [PMID 27901495]; bisphenol A [PMID 31601247]; valproic acid [PMID 29154799].
KRTAP10-3 is in a complex with RORA.